IdeR regulon
Ruminococcus gnavus ATCC 29149, RegPrecise 3

Biological process: Iron homeostasis
Effector: Iron ion, (Fe2+)
Regulator family: DtxR
Regulator locus tag: RUMGNA_03680
Regulog: IdeR - Clostridia-3
Regulator type: Transcription factor
Regulation mode: repressor
Size: 14 genes in 5 operons
Method: comparative genomics reconstruction; positions are relative to the first gene's start codon

Regulated operons:
- RUMGNA_02766-RUMGNA_02767-PF05031-PF11545-COG0614-COG0609-COG1120. Sites: AACGATAAAGTGTACTATCTTA at -135 (score 4.3); ATAAGTAGAATCTTCTAAAACA at -130 (score 4.3); ATGATTAGAATAAACTAATAAA at -93 (score 5.7); ATAGTTAGCGAAAACTAACTTG at -36 (score 5.4). Genes: RUMGNA_02766: hypothetical protein; RUMGNA_02767: hypothetical protein; PF05031 (RUMGNA_02768): Iron transport-associated domain; PF11545 (RUMGNA_02769): Cell surface heme-binding protein Shp; COG0614 (RUMGNA_02770): ABC-type Fe3+-hydroxamate transport system, periplasmic component; COG0609 (RUMGNA_02771): ABC-type Fe3+-siderophore transport system, permease component; COG1120 (RUMGNA_02772): ABC-type Fe3+-siderophores transport systems, ATPase components.
- fur-RUMGNA_03678-feoA-feoB. Site: AATGTTAGAATATACTAACTAA at -85 (score 6.6). Genes: fur (RUMGNA_03679): Transcriptional regulator for iron transport and metabolism, Fur family; RUMGNA_03678: hypothetical protein; feoA (RUMGNA_03677): Ferrous iron transport protein A; feoB (RUMGNA_03676): Ferrous iron transport protein B.
- ideR. Site: TTAGTTAGTATATTCTAACATT at -102 (score 6.1). Genes: ideR (RUMGNA_03680): Predicted iron-dependent repressor, DtxR family.
- eno. Site: AAGGTTAGCGATAACTAACTGA at -123 (score 4.7). Genes: eno (RUMGNA_03923): Enolase (EC 4.2.1.11).
- PF10087. Site: AAGGTTAGTTACAACTAACAAA at -54 (score 4.7). Genes: PF10087 (RUMGNA_03652): Uncharacterized protein conserved in bacteria.
